AKT Inhibition blocks the autophagy flow through the PRKAA/AMPK pathway and leads to cardiotoxicity
Adverse outcome pathway 585, AOP-Wiki. Short name: AKT Inhibition leads to cardiotoxicity

Abstract:
Cardiotoxicity refers to direct or indirect myocardial damage induced by pharmacological agents, resulting in structural and functional impairment. Manifestations range from subclinical dysfunction to cardiomyocyte loss, fibrotic replacement, and ultrastructural damage. Proposed mechanisms include ionic homeostasis imbalance, oxidative stress, mitochondrial damage, metabolic disturbances, and dysregulation of molecular targets. Nevertheless, key regulatory factors remain undefined.
Multi-target receptor tyrosine kinase inhibitors (MTTKIs) represent first-line therapies for various malignancies. However, cardiotoxicity constitutes a prevalent and severe adverse effect, often irreversible and limiting clinical utility. For instance, Crizotinib treatment associates with severe cardiac toxicity, including heart failure, contributing to poor prognosis and mortality in approximately 25% of affected patients.
Drawing from previous research, a specific adverse outcome pathway (AOP) has been identified, potentially mediated by AKT Ser473 phosphorylation Inhibition, likely offering insights into specific molecular mechanisms contributing to cardiac toxicity. In this AOP, the Molecular Initiating Event (MIE) is "AKT Ser473 phosphorylation Inhibition," triggering six Key Events (KEs): " Inhibition of PRKAA/AMPKα Ser485/491 phosphorylation ," "Blockade of FOXO1 nuclear translocation," "Autophagic flux blockade," "MET accumulation," "Mitochondrial damage," and "Cardiomyocyte apoptosis." Ultimately, this pathway culminates in the Adverse Outcome (AO) of Cardiac dysfunction and remodeling.

No key events are listed yet.

Known modulating factors:
Modulating Factor (MF) | Influence or Outcome | KER(s) involved
| |

References:
- Xu Z, Pan Z, Jin Y, Gao Z, Jiang F, Fu H, Chen X, Zhang X, Yan H, Yang X, Yang B, He Q, Luo P. Inhibition of PRKAA/AMPK (Ser485/491) phosphorylation by crizotinib induces cardiotoxicity via perturbing autophagosome-lysosome fusion. Autophagy. 2024 Feb;20(2):416-436.
- Lindeman NI, Cagle PT, Aisner DL, et al. Updated Molecular Testing Guideline for the Selection of Lung Cancer Patients for Treatment With Targeted Tyrosine Kinase Inhibitors: Guideline From the College of American Pathologists, the International Association for the Study of Lung Cancer, and the Association for Molecular Pathology. J Thorac Oncol. 2018 Mar;13(3):323-358.
- Liu Y, Chen C, Rong C, et al. Anaplastic Lymphoma kinase tyrosine kinase inhibitor-associated cardiotoxicity: a recent five-year pharmacovigilance study. Front Pharmacol. 2022; 13:858279.
- Ma X, Liu H, Foyil SR, et al. Impaired autophagosome clearance contributes to cardiomyocyte death in ischemia/reperfusion injury. Circulation. 2012 Jun 26;125(25):3170–3181.
- Wang B, Nie J, Wu L, et al. AMPKalpha2 protects against the development of heart failure by enhancing mitophagy via PINK1 phosphorylation. Circ Res. 2018 Mar 2;122(5):712–729.
- Jang M, Park R, Kim H, et al. AMPK contributes to autophagosome maturation and lysosomal fusion. Sci Rep. 2018 Aug 23;8 (1):12637.